RAD54B (RAD54 homolog B (S. cerevisiae))
Signalling relations curated in SPIKE. Organism: Homo sapiens.

- Interacts with: TRAPPC6A (Y2H) [PMID 16189514]; GORASP2 (IP) [PMID 16189514, 16713569]; LNX1 (IP) [PMID 16189514, 16713569]; DYRK2 (IP) [PMID 16189514]; CD2BP2 (IP) [PMID 17353931]; TCEANC (Y2H) [PMID 16189514]; PSMA1 (IP) [PMID 16189514, 16713569]; DMC1 (IP) [PMID 16189514]; UBE2I (IP) [PMID 16189514, 16713569]; CCDC33 (Y2H) [PMID 16189514, 17145710]; CDC23 (IP) [PMID 16189514]; CSNK1E (IP) [PMID 16189514]; MYO15B (IP) [PMID 16189514]; RIBC2 (IP) [PMID 16189514]; RAD54B (Y2H) [PMID 16189514]; RAD54B (Y2H) [PMID 16189514]; ZNF580 (IP) [PMID 16189514]